androst-16-en-3-ol
Mus musculus, Comparative Toxicogenomics Database, MeSH C003530

Androst-16-en-3-ol results in decreased activity of protein:
- Nr1i3 (PMID 20361990)

Interactions in context:
- [1,4-bis(2-(3,5-dichloropyridyloxy))benzene inhibits the reaction [androst-16-en-3-ol results in decreased activity of NR1I3 protein]] which results in increased expression of CYP2B6 mRNA (PMID 20361990)
- [Endosulfan inhibits the reaction [androst-16-en-3-ol results in decreased activity of NR1I3 protein]] which results in increased expression of CYP2B6 mRNA (PMID 20361990)
- 1,4-bis(2-(3,5-dichloropyridyloxy))benzene inhibits the reaction [androst-16-en-3-ol results in decreased activity of NR1I3 protein] (PMID 20361990)
